Candidate Homo sapiens genes, from OCR of the figure and alias matching: ATR, SRC, ADAM17, EGFR, NOX4, SIRPA, RHOA, MTOR, NAMPT, TRPC1, TRPC4

Paper: PMC6335102
Pathway figure: ANG II induces cardiac hypertrophy by multiple means involving direct actions on cardiac myocytes (cm) or the release of paracrine factors from other cell types, such as endothelial cells and fibroblasts/myofibroblasts
